Source: MetaCyc pathway diagram

Processes:
1. pyridoxine + ATP => ADP + pyridoxine 5'-phosphate + H+
   catalysed by: pyridoxal kinase / pyridoxamine kinase / pyridoxine kinase; PdxK; pyridoxal kinase
2. pyridoxine 5'-phosphate + O2 => hydrogen peroxide + PLP
   catalysed by: pyridoxine-5'-phosphate oxidase; pyridoxamine 5'-phosphate oxidase/pyridoxine 5'-phosphate oxidase; pyridoxine 5'-phosphate oxidase; pyridoxine/pyridoxamine 5'-phosphate oxidase (inhibited by Hg2+, Cd2+, Zn2+); PdxH (needs or is activated by FMN) (inhibited by 4-deoxypyridoxine 5'-phosphate, pyridoxine 5'-phosphate, PLP); pyridoxine/pyridoxamine 5'-phosphate oxidase
3. pyridoxamine + ATP => ADP + pyridoxamine 5'-phosphate + H+
   catalysed by: PdxK; pyridoxal kinase; pyridoxal kinase / pyridoxamine kinase / pyridoxine kinase
4. O2 + H2O + pyridoxamine 5'-phosphate => hydrogen peroxide + ammonium + PLP
   catalysed by: PdxH (needs or is activated by FMN) (inhibited by 4-deoxypyridoxine 5'-phosphate, PLP); pyridoxamine 5'-phosphate oxidase/pyridoxine 5'-phosphate oxidase; pyridoxine/pyridoxamine 5'-phosphate oxidase (inhibited by Hg2+, Cd2+, Zn2+); pyridoxine-5'-phosphate oxidase; pyridoxine/pyridoxamine 5'-phosphate oxidase
5. pyridoxal + ATP => H+ + PLP + ADP
   catalysed by: PdxK (needs or is activated by Mg2+, K+) (inhibited by 5-deoxypyridoxal, pyridoxal, PLP, AMP); pyridoxal kinase; pyridoxal kinase (needs or is activated by Zn2+); PdxY; pyridoxal kinase / pyridoxamine kinase / pyridoxine kinase

Pathway name: pyridoxal 5'-phosphate salvage I

Identifier: PLPSAL-PWY
